PNP (Homo sapiens): relations recorded in Comparative Toxicogenomics Database (part 4 of 4)
Pathway Commons computed the links between genes from records about chemicals. Many just mean that two genes share a chemical or a treatment in the cited papers.

PNP changes the state of SEC11A [PMID 12928150, 19248796, 32406909]; SEC13 [PMID 12928150, 19248796, 32406909]; SEC23A [PMID 12928150, 19248796, 32406909]; SEC23B [PMID 12928150, 19248796, 32406909]; SEC24B [PMID 12928150, 19248796, 32406909]; SEC24D [PMID 12928150, 19248796, 32406909]; SEC31A [PMID 12928150, 19248796, 32406909]; SEC61G [PMID 12928150, 19248796, 32406909]; SEC62 [PMID 12928150, 19248796, 32406909]; SECISBP2L [PMID 12928150, 19248796, 32406909]; SEL1L [PMID 12928150, 19248796, 32406909]; SEL1L3 [PMID 12928150, 19248796, 32406909]; SELENOF [PMID 12928150, 19248796, 32406909]; SELENOK [PMID 12928150, 19248796, 32406909]; SEMA3C [PMID 12928150, 19248796, 32406909]; SEMA3D [PMID 12928150, 19248796, 32406909]; SEPTIN10 [PMID 12928150, 19248796, 32406909]; SERBP1 [PMID 12928150, 19248796, 32406909]; SERTAD1 [PMID 12928150, 19248796, 32406909]; SERTAD2 [PMID 12928150, 19248796, 32406909]; SERTAD3 [PMID 12928150, 19248796, 32406909]; SESN2 [PMID 12928150, 19248796, 32406909]; SETD2 [PMID 12928150, 19248796, 32406909]; SF3B1 [PMID 12928150, 19248796, 32406909]; SF3B3 [PMID 12928150, 19248796, 32406909].
PNP changes the state of SF3B5 [PMID 12928150, 19248796, 32406909]; SF3B6 [PMID 12928150, 19248796, 32406909]; SFXN1 [PMID 12928150, 19248796, 32406909]; SH3BGRL3 [PMID 12928150, 19248796, 32406909]; SH3D19 [PMID 12928150, 19248796, 32406909]; SH3D21 [PMID 12928150, 19248796, 32406909]; SH3GL3 [PMID 12928150, 19248796, 32406909]; SH3KBP1 [PMID 12928150, 19248796, 32406909]; SHC1 [PMID 12928150, 14674888, 19248796]; SHCBP1 [PMID 12928150, 19248796, 32406909]; SHISAL1 [PMID 12928150, 19248796, 32406909]; SHMT2 [PMID 12928150, 19248796, 32406909]; SHPK [PMID 12928150, 19248796, 32406909]; SHROOM2 [PMID 12928150, 19248796, 32406909]; SHTN1 [PMID 12928150, 19248796, 32406909]; SIGMAR1 [PMID 12928150, 19248796, 32406909]; SINHCAF [PMID 12928150, 19248796, 32406909]; SIPA1L1 [PMID 12928150, 19248796, 32406909]; SIRPB1 [PMID 12928150, 19248796, 32406909]; SIRT1 [PMID 12928150, 19248796, 25281835, 32406909]; SIVA1 [PMID 12928150, 19248796, 32406909]; SIX1 [PMID 12928150, 19248796, 32406909]; SIX4 [PMID 12928150, 19248796, 32406909]; SKA1 [PMID 12928150, 19248796, 32406909]; SKA2 [PMID 12928150, 19248796, 32406909].
PNP changes the state of SKIC3 [PMID 12928150, 19248796, 32406909]; SKP1 [PMID 12928150, 19248796, 32406909]; SLC12A6 [PMID 12928150, 19248796, 32406909]; SLC16A3 [PMID 12928150, 19248796, 32406909]; SLC23A2 [PMID 12928150, 19248796, 32406909]; SLC25A11 [PMID 12928150, 19248796, 32406909]; SLC25A16 [PMID 12928150, 19248796, 32406909]; SLC25A17 [PMID 12928150, 19248796, 32406909]; SLC25A3 [PMID 12928150, 19248796, 32406909]; SLC25A4 [PMID 12928150, 19248796, 32406909]; SLC25A5 [PMID 12928150, 19248796, 32406909]; SLC2A11 [PMID 12928150, 19248796, 32406909]; SLC2A14 [PMID 12928150, 19248796, 32406909]; SLC30A1 [PMID 12928150, 19248796, 32406909]; SLC30A6 [PMID 12928150, 19248796, 32406909]; SLC30A9 [PMID 12928150, 19248796, 32406909]; SLC35A3 [PMID 12928150, 19248796, 32406909]; SLC35A5 [PMID 12928150, 19248796, 32406909]; SLC38A2 [PMID 12928150, 19248796, 32406909]; SLC39A10 [PMID 12928150, 19248796, 32406909]; SLC39A11 [PMID 12928150, 19248796, 32406909]; SLC39A14 [PMID 12928150, 19248796, 32406909]; SLC4A7 [PMID 12928150, 19248796, 32406909]; SLC7A1 [PMID 12928150, 19248796, 32406909]; SLC7A11 [PMID 12928150, 19248796, 32406909].
PNP changes the state of SLIRP [PMID 12928150, 19248796, 32406909]; SLK [PMID 12928150, 19248796, 32406909]; SMARCA5 [PMID 12928150, 19248796, 32406909]; SMARCAD1 [PMID 12928150, 19248796, 32406909]; SMARCC2 [PMID 12928150, 19248796, 32406909]; SMC1A [PMID 12928150, 19248796, 32406909]; SMC5 [PMID 12928150, 19248796, 32406909]; SMCHD1 [PMID 12928150, 19248796, 32406909]; SMDT1 [PMID 12928150, 19248796, 32406909]; SMG1 [PMID 12928150, 19248796, 32406909]; SMG1P3 [PMID 12928150, 19248796, 32406909]; SMG7 [PMID 12928150, 19248796, 32406909]; SMIM12 [PMID 12928150, 19248796, 32406909]; SMIM15 [PMID 12928150, 19248796, 32406909]; SMIM22 [PMID 12928150, 19248796, 32406909]; SMIM26 [PMID 12928150, 19248796, 32406909]; SMIM30 [PMID 12928150, 19248796, 32406909]; SMIM7 [PMID 12928150, 19248796, 32406909]; SMURF2 [PMID 12928150, 19248796, 32406909]; SNAI1 [PMID 12928150, 19248796, 32406909]; SNAPC4 [PMID 12928150, 19248796, 32406909]; SNCB [PMID 12928150, 19248796, 32406909]; SNF8 [PMID 12928150, 19248796, 32406909]; SNHG1 [PMID 12928150, 19248796, 32406909]; SNHG12 [PMID 12928150, 19248796, 32406909].
PNP changes the state of SNHG17 [PMID 12928150, 19248796, 32406909]; SNHG29 [PMID 12928150, 19248796, 32406909]; SNHG32 [PMID 12928150, 19248796, 32406909]; SNHG5 [PMID 12928150, 19248796, 32406909]; SNHG6 [PMID 12928150, 19248796, 32406909]; SNHG8 [PMID 12928150, 19248796, 32406909]; SNRK [PMID 12928150, 19248796, 32406909]; SNRNP48 [PMID 12928150, 19248796, 32406909]; SNRNP70 [PMID 12928150, 19248796, 32406909]; SNRPA [PMID 12928150, 19248796, 32406909]; SNRPA1 [PMID 12928150, 19248796, 32406909]; SNRPB [PMID 12928150, 19248796, 32406909]; SNRPB2 [PMID 12928150, 19248796, 32406909]; SNRPC [PMID 12928150, 19248796, 32406909]; SNRPD1 [PMID 12928150, 19248796, 32406909]; SNRPD2 [PMID 12928150, 19248796, 32406909]; SNRPD3 [PMID 12928150, 19248796, 32406909]; SNRPE [PMID 12928150, 19248796, 32406909]; SNRPF [PMID 12928150, 19248796, 32406909]; SNRPG [PMID 12928150, 19248796, 32406909]; SNU13 [PMID 12928150, 19248796, 32406909]; SNX13 [PMID 12928150, 19248796, 32406909]; SNX2 [PMID 12928150, 19248796, 32406909]; SNX24 [PMID 12928150, 19248796, 32406909]; SNX3 [PMID 12928150, 19248796, 32406909].
PNP changes the state of SNX7 [PMID 12928150, 19248796, 32406909]; SNX9 [PMID 12928150, 19248796, 32406909]; SOCS5 [PMID 12928150, 19248796, 32406909]; SOD1 [PMID 12928150, 19248796, 32406909]; SOD2 [PMID 12928150, 19248796, 32406909]; SORL1 [PMID 12928150, 19248796, 32406909]; SOS1 [PMID 12928150, 19248796, 32406909]; SOS2 [PMID 12928150, 19248796, 32406909]; SOX5 [PMID 12928150, 19248796, 32406909]; SP4 [PMID 12928150, 19248796, 32406909]; SPAG4 [PMID 12928150, 19248796, 32406909]; SPAG5 [PMID 12928150, 19248796, 32406909]; SPAG9 [PMID 12928150, 19248796, 32406909]; SPAST [PMID 12928150, 19248796, 32406909]; SPC25 [PMID 12928150, 19248796, 32406909]; SPECC1 [PMID 12928150, 19248796, 32406909]; SPECC1L [PMID 12928150, 19248796, 32406909]; SPEN [PMID 12928150, 19248796, 32406909]; SPIDR [PMID 12928150, 19248796, 32406909]; SPIN1 [PMID 12928150, 19248796, 32406909]; SPIN3 [PMID 12928150, 19248796, 32406909]; SPIRE1 [PMID 12928150, 19248796, 32406909]; SPMIP4 [PMID 12928150, 19248796, 32406909]; SPOP [PMID 12928150, 19248796, 32406909]; SPOPL [PMID 12928150, 19248796, 32406909].
PNP changes the state of SPR [PMID 12928150, 19248796, 32406909]; SPTAN1 [PMID 12928150, 19248796, 32406909]; SPTBN1 [PMID 12928150, 19248796, 32406909]; SPTLC1 [PMID 12928150, 19248796, 32406909]; SPTLC2 [PMID 12928150, 19248796, 32406909]; SQOR [PMID 12928150, 19248796, 32406909]; SRBD1 [PMID 12928150, 19248796, 32406909]; SRCAP [PMID 12928150, 19248796, 32406909]; SRCIN1 [PMID 12928150, 19248796, 32406909]; SRFBP1 [PMID 12928150, 19248796, 32406909]; SRGAP1 [PMID 12928150, 19248796, 32406909]; SRGAP2 [PMID 12928150, 19248796, 32406909]; SRGAP2B [PMID 12928150, 19248796, 32406909]; SRGAP3 [PMID 12928150, 19248796, 32406909]; SRGN [PMID 12928150, 19248796, 32406909]; SRI [PMID 12928150, 19248796, 32406909]; SRP14 [PMID 12928150, 19248796, 32406909]; SRP9 [PMID 12928150, 19248796, 32406909]; SRPK1 [PMID 12928150, 19248796, 32406909]; SRSF1 [PMID 12928150, 19248796, 32406909]; SRSF3 [PMID 12928150, 19248796, 32406909]; SRSF7 [PMID 12928150, 19248796, 32406909]; SRSF9 [PMID 12928150, 19248796, 32406909]; SRXN1 [PMID 12928150, 19248796, 32406909]; SSBP1 [PMID 12928150, 19248796, 32406909].
PNP changes the state of SSH1 [PMID 12928150, 19248796, 32406909]; SSR3 [PMID 12928150, 19248796, 32406909]; SSR4 [PMID 12928150, 19248796, 32406909]; ST3GAL3 [PMID 12928150, 19248796, 32406909]; ST8SIA4 [PMID 12928150, 19248796, 32406909]; STAG2 [PMID 12928150, 19248796, 32406909]; STAM [PMID 12928150, 19248796, 32406909]; STAM-DT [PMID 12928150, 19248796, 32406909]; STAMBP [PMID 12928150, 19248796, 32406909]; STARD3NL [PMID 12928150, 19248796, 32406909]; STARD9 [PMID 12928150, 19248796, 32406909]; STAU1 [PMID 12928150, 19248796, 32406909]; STIL [PMID 12928150, 19248796, 32406909]; STK10 [PMID 12928150, 19248796, 32406909]; STK3 [PMID 12928150, 19248796, 32406909]; STK32B [PMID 12928150, 19248796, 32406909]; STK38L [PMID 12928150, 19248796, 32406909]; STK4-DT [PMID 12928150, 19248796, 32406909]; STMN1 [PMID 12928150, 19248796, 32406909]; STOML2 [PMID 12928150, 19248796, 32406909]; STRN [PMID 12928150, 19248796, 32406909]; STRN3 [PMID 12928150, 19248796, 32406909]; STS [PMID 12928150, 19248796, 32406909]; STT3A [PMID 12928150, 19248796, 32406909]; STXBP1 [PMID 12928150, 19248796, 32406909].
PNP changes the state of STXBP3 [PMID 12928150, 19248796, 32406909]; STYXL1 [PMID 12928150, 19248796, 32406909]; SUB1 [PMID 12928150, 19248796, 32406909]; SUCLG1 [PMID 12928150, 19248796, 32406909]; SUCLG2 [PMID 12928150, 19248796, 32406909]; SUGT1 [PMID 12928150, 19248796, 32406909]; SUMF2 [PMID 12928150, 19248796, 32406909]; SUMO1 [PMID 12928150, 19248796, 32406909]; SUMO2 [PMID 12928150, 19248796, 32406909]; SUN1 [PMID 12928150, 19248796, 32406909]; SUPT16H [PMID 12928150, 19248796, 32406909]; SUPT4H1 [PMID 12928150, 19248796, 32406909]; SURF2 [PMID 12928150, 19248796, 32406909]; SVIL [PMID 12928150, 19248796, 32406909]; SWI5 [PMID 12928150, 19248796, 32406909]; SYAP1 [PMID 12928150, 19248796, 32406909]; SYNE1 [PMID 12928150, 19248796, 32406909]; SYNGR2 [PMID 12928150, 19248796, 32406909]; SYNJ1 [PMID 12928150, 19248796, 32406909]; SYNM [PMID 12928150, 19248796, 32406909]; SYT1 [PMID 12928150, 19248796, 32406909]; SYTL4 [PMID 12928150, 19248796, 32406909]; SZT2 [PMID 12928150, 19248796, 32406909]; TACC1 [PMID 12928150, 19248796, 32406909]; TAF1A [PMID 12928150, 19248796, 32406909].
PNP changes the state of TAF1B [PMID 12928150, 19248796, 32406909]; TAF2 [PMID 12928150, 19248796, 32406909]; TAF4B [PMID 12928150, 19248796, 32406909]; TAF8 [PMID 12928150, 19248796, 32406909]; TAF9B [PMID 12928150, 19248796, 32406909]; TAGLN2 [PMID 12928150, 19248796, 32406909]; TALDO1 [PMID 12928150, 19248796, 32406909]; TANC2 [PMID 12928150, 19248796, 32406909]; TAOK1 [PMID 12928150, 19248796, 32406909]; TARDBP [PMID 12928150, 19248796, 29109149]; TASOR2 [PMID 12928150, 19248796, 32406909]; TASP1 [PMID 12928150, 19248796, 32406909]; TATDN1 [PMID 12928150, 19248796, 32406909]; TATDN3 [PMID 12928150, 19248796, 32406909]; TBC1D23 [PMID 12928150, 19248796, 32406909]; TBC1D5 [PMID 12928150, 19248796, 32406909]; TBC1D8B [PMID 12928150, 19248796, 32406909]; TBCA [PMID 12928150, 19248796, 32406909]; TBCB [PMID 12928150, 19248796, 32406909]; TBCE [PMID 12928150, 19248796, 32406909]; TBL1XR1 [PMID 12928150, 19248796, 32406909]; TBPL1 [PMID 12928150, 19248796, 32406909]; TCEA1 [PMID 12928150, 19248796, 32406909]; TCF12 [PMID 12928150, 19248796, 32406909]; TCF7L1 [PMID 12928150, 19248796, 32406909].
PNP changes the state of TCHP [PMID 12928150, 19248796, 32406909]; TCP11L2 [PMID 12928150, 19248796, 32406909]; TEAD1 [PMID 12928150, 19248796, 32406909]; TEAD4 [PMID 12928150, 19248796, 32406909]; TENM3 [PMID 12928150, 19248796, 32406909]; TEP1 [PMID 12928150, 19248796, 32406909]; TET2 [PMID 12928150, 19248796, 32406909]; TEX2 [PMID 12928150, 19248796, 32406909]; TFAP2C [PMID 12928150, 19248796, 32406909]; TGFA [PMID 12928150, 19248796]; TGFBRAP1 [PMID 12928150, 19248796, 32406909]; TGIF1 [PMID 12928150, 19248796, 32406909]; THNSL1 [PMID 12928150, 19248796, 32406909]; THOC3 [PMID 12928150, 19248796, 32406909]; THOC7 [PMID 12928150, 19248796, 32406909]; THUMPD2 [PMID 12928150, 19248796, 32406909]; TIA1 [PMID 12928150, 19248796, 32406909]; TIAL1 [PMID 12928150, 19248796, 29109149]; TIAM1 [PMID 12928150, 19248796, 32406909]; TIGAR [PMID 12928150, 19248796, 32406909]; TIGD2 [PMID 12928150, 19248796, 32406909]; TIMELESS [PMID 12928150, 19248796, 32406909]; TIMM17A [PMID 12928150, 19248796, 24315374]; TIMM21 [PMID 12928150, 19248796, 32406909]; TIMM23 [PMID 12928150, 19248796, 24315374].
PNP changes the state of TIMMDC1 [PMID 12928150, 19248796, 32406909]; TIPIN [PMID 12928150, 19248796, 32406909]; TIPRL [PMID 12928150, 19248796, 32406909]; TJP1 [PMID 12928150, 19248796, 32406909]; TKT [PMID 12928150, 19248796, 32406909]; TLK1 [PMID 12928150, 19248796, 32406909]; TMA16 [PMID 12928150, 19248796, 32406909]; TMA7 [PMID 12928150, 19248796, 32406909]; TMBIM4 [PMID 12928150, 19248796, 32406909]; TMCC3 [PMID 12928150, 19248796, 32406909]; TMED2 [PMID 12928150, 19248796, 32406909]; TMEM106C [PMID 12928150, 19248796, 32406909]; TMEM116 [PMID 12928150, 19248796, 32406909]; TMEM119 [PMID 12928150, 19248796, 32406909]; TMEM126B [PMID 12928150, 19248796, 32406909]; TMEM144 [PMID 12928150, 19248796, 32406909]; TMEM147 [PMID 12928150, 19248796, 32406909]; TMEM14A [PMID 12928150, 19248796, 32406909]; TMEM14C [PMID 12928150, 19248796, 32406909]; TMEM161A [PMID 12928150, 19248796, 32406909]; TMEM18 [PMID 12928150, 19248796, 32406909]; TMEM187 [PMID 12928150, 19248796, 32406909]; TMEM208 [PMID 12928150, 19248796, 32406909]; TMEM216 [PMID 12928150, 19248796, 32406909]; TMEM218 [PMID 12928150, 19248796, 32406909].
PNP changes the state of TMEM219 [PMID 12928150, 19248796, 32406909]; TMEM237 [PMID 12928150, 19248796, 32406909]; TMEM256 [PMID 12928150, 19248796, 32406909]; TMEM258 [PMID 12928150, 19248796, 32406909]; TMEM262 [PMID 12928150, 19248796, 32406909]; TMEM38B [PMID 12928150, 19248796, 32406909]; TMEM39B [PMID 12928150, 19248796, 32406909]; TMEM65 [PMID 12928150, 19248796, 32406909]; TMEM70 [PMID 12928150, 19248796, 32406909]; TMF1 [PMID 12928150, 19248796, 32406909]; TMSB10 [PMID 12928150, 19248796, 32406909]; TMX3 [PMID 12928150, 19248796, 32406909]; TNC [PMID 12928150, 19248796, 32406909]; TNFAIP3 [PMID 12928150, 19248796, 32406909]; TNFAIP8L1 [PMID 12928150, 19248796, 32406909]; TNFSF10 [PMID 12928150, 19248796, 32406909]; TNKS [PMID 12928150, 19248796, 32406909]; TNKS2 [PMID 12928150, 19248796, 32406909]; TNPO1 [PMID 12928150, 19248796, 32406909]; TNPO3 [PMID 12928150, 19248796, 32406909]; TNRC18 [PMID 12928150, 19248796, 32406909]; TNRC6A [PMID 12928150, 19248796, 32406909]; TNS4 [PMID 12928150, 19248796, 32406909]; TOMM22 [PMID 12928150, 19248796, 32406909]; TOMM5 [PMID 12928150, 19248796, 32406909].
PNP changes the state of TOMM6 [PMID 12928150, 19248796, 32406909]; TOMM7 [PMID 12928150, 19248796, 32406909]; TONSL [PMID 12928150, 19248796, 32406909]; TOP2A [PMID 12928150, 19248796, 32406909]; TOP2B [PMID 12928150, 19248796, 32406909]; TOR1AIP1 [PMID 12928150, 19248796, 32406909]; TP53 [PMID 12928150, 19248796, 20199942, 22366412, 25281835, 30177839 and 1 more]; TP53BP2 [PMID 12928150, 19248796, 32406909]; TPCN1 [PMID 12928150, 19248796, 32406909]; TPD52 [PMID 12928150, 19248796, 32406909]; TPI1 [PMID 12928150, 19248796, 32406909]; TPK1 [PMID 12928150, 19248796, 32406909]; TPM3 [PMID 12928150, 19248796, 32406909]; TPM4 [PMID 12928150, 19248796, 32406909]; TPP2 [PMID 12928150, 19248796, 32406909]; TPRKB [PMID 12928150, 19248796, 32406909]; TPT1 [PMID 12928150, 19248796, 32406909]; TPX2 [PMID 12928150, 19248796, 32406909]; TRANK1 [PMID 12928150, 19248796, 32406909]; TRAPPC10 [PMID 12928150, 19248796, 32406909]; TRAPPC2L [PMID 12928150, 19248796, 32406909]; TRAPPC5 [PMID 12928150, 19248796, 32406909]; TRAPPC8 [PMID 12928150, 19248796, 32406909]; TRHDE [PMID 12928150, 19248796, 32406909]; TRIM25 [PMID 12928150, 19248796, 32406909].
PNP changes the state of TRIM28 [PMID 12928150, 19248796, 32406909]; TRIM38 [PMID 12928150, 19248796, 32406909]; TRIM5 [PMID 12928150, 19248796, 32406909]; TRIM67 [PMID 12928150, 19248796, 32406909]; TRIM69 [PMID 12928150, 19248796, 32406909]; TRIM9 [PMID 12928150, 19248796, 32406909]; TRIO [PMID 12928150, 19248796, 32406909]; TRIP11 [PMID 12928150, 19248796, 32406909]; TRIP12 [PMID 12928150, 19248796, 32406909]; TRMT112 [PMID 12928150, 19248796, 32406909]; TRPS1 [PMID 12928150, 19248796, 32406909]; TRRAP [PMID 12928150, 19248796, 32406909]; TRUB1 [PMID 12928150, 19248796, 32406909]; TSG101 [PMID 12928150, 19248796, 32406909]; TSPO [PMID 12928150, 19248796, 32406909]; TSR2 [PMID 12928150, 19248796, 32406909]; TTC1 [PMID 12928150, 19248796, 32406909]; TTC23 [PMID 12928150, 19248796, 32406909]; TTC28 [PMID 12928150, 19248796, 32406909]; TTC33 [PMID 12928150, 19248796, 32406909]; TTLL5 [PMID 12928150, 19248796, 32406909]; TUBA1B [PMID 12928150, 19248796, 32406909]; TUBA1C [PMID 12928150, 19248796, 32406909]; TUBA3C [PMID 12928150, 19248796, 32406909]; TUBB [PMID 12928150, 19248796, 32406909].
PNP changes the state of TUBB4A [PMID 12928150, 19248796, 32406909]; TUBB4B [PMID 12928150, 19248796, 32406909]; TUBGCP3 [PMID 12928150, 19248796, 32406909]; TUSC2 [PMID 12928150, 19248796, 32406909]; TXLNB [PMID 12928150, 19248796, 32406909]; TXN [PMID 12928150, 19248796, 32406909]; TXNDC9 [PMID 12928150, 19248796, 32406909]; TXNL1 [PMID 12928150, 19248796, 19349280]; TXNL4A [PMID 12928150, 19248796, 32406909]; TXNRD1 [PMID 12928150, 19248796, 32406909]; TYSND1 [PMID 12928150, 19248796, 32406909]; TYW1 [PMID 12928150, 19248796, 32406909]; UACA [PMID 12928150, 19248796, 32406909]; UBA2 [PMID 12928150, 19248796, 32406909]; UBA52 [PMID 12928150, 19248796, 32406909]; UBALD2 [PMID 12928150, 19248796, 32406909]; UBAP2L [PMID 12928150, 19248796, 32406909]; UBB [PMID 12928150, 19248796, 32406909]; UBE2B [PMID 12928150, 19248796, 32406909]; UBE2C [PMID 12928150, 19248796, 32406909]; UBE2D2 [PMID 12928150, 19248796, 32406909]; UBE2E1 [PMID 12928150, 19248796, 32406909]; UBE2E2 [PMID 12928150, 19248796, 32406909]; UBE2E3 [PMID 12928150, 19248796, 32406909]; UBE2H [PMID 12928150, 19248796, 32406909].
PNP changes the state of UBE2N [PMID 12928150, 19248796, 32406909]; UBE2S [PMID 12928150, 19248796, 32406909]; UBE2V2 [PMID 12928150, 19248796, 32406909]; UBE3A [PMID 12928150, 19248796, 32406909]; UBE3C [PMID 12928150, 19248796, 32406909]; UBE4B [PMID 12928150, 19248796, 32406909]; UBL5 [PMID 12928150, 19248796, 32406909]; UBN2 [PMID 12928150, 19248796, 32406909]; UBR2 [PMID 12928150, 19248796, 32406909]; UBR4 [PMID 12928150, 19248796, 32406909]; UBR5 [PMID 12928150, 19248796, 32406909]; UBXN1 [PMID 12928150, 19248796, 32406909]; UBXN2A [PMID 12928150, 19248796, 32406909]; UFC1 [PMID 12928150, 19248796, 32406909]; UFL1 [PMID 12928150, 19248796, 32406909]; UGGT1 [PMID 12928150, 19248796, 32406909]; UGP2 [PMID 12928150, 19248796, 32406909]; UHMK1 [PMID 12928150, 19248796, 32406909]; UHRF2 [PMID 12928150, 19248796, 32406909]; ULBP1 [PMID 12928150, 19248796, 32406909]; ULK1 [PMID 12928150, 19248796, 32406909]; UMPS [PMID 12928150, 19248796, 32406909]; UNC119B [PMID 12928150, 19248796, 32406909]; UQCC2 [PMID 12928150, 19248796, 32406909]; UQCC4 [PMID 12928150, 19248796, 32406909].
PNP changes the state of UQCC6 [PMID 12928150, 19248796, 32406909]; UQCR10 [PMID 12928150, 19248796, 32406909]; UQCRB [PMID 12928150, 19248796, 32406909]; UQCRC1 [PMID 12928150, 19248796, 32406909]; UQCRH [PMID 12928150, 19248796, 32406909]; UQCRQ [PMID 12928150, 19248796, 32406909]; UROD [PMID 12928150, 19248796, 32406909]; USP12 [PMID 12928150, 19248796, 32406909]; USP25 [PMID 12928150, 19248796, 32406909]; USP32P1 [PMID 12928150, 19248796, 32406909]; USP35 [PMID 12928150, 19248796, 32406909]; USP39 [PMID 12928150, 19248796, 32406909]; USP4 [PMID 12928150, 19248796, 32406909]; USP42 [PMID 12928150, 19248796, 32406909]; USP46 [PMID 12928150, 19248796, 32406909]; USP47 [PMID 12928150, 19248796, 32406909]; USP48 [PMID 12928150, 19248796, 32406909]; USP53 [PMID 12928150, 19248796, 32406909]; USP7 [PMID 12928150, 19248796, 32406909]; USP9X [PMID 12928150, 19248796, 32406909]; UTP11 [PMID 12928150, 19248796, 32406909]; UTP15 [PMID 12928150, 19248796, 32406909]; UVRAG [PMID 12928150, 19248796, 32406909]; UXT [PMID 12928150, 19248796, 32406909]; VAMP4 [PMID 12928150, 19248796, 32406909].
PNP changes the state of VAPA [PMID 12928150, 19248796, 32406909]; VASH2 [PMID 12928150, 19248796, 32406909]; VAV2 [PMID 12928150, 19248796, 32406909]; VCF2 [PMID 12928150, 19248796, 32406909]; VDAC2 [PMID 12928150, 19248796, 32406909]; VDAC3 [PMID 12928150, 19248796, 32406909]; VEGFA [PMID 12928150, 19248796, 29596344]; VIM [PMID 12928150, 19248796, 32406909]; VPS13A [PMID 12928150, 19248796, 32406909]; VPS13C [PMID 12928150, 19248796, 32406909]; VPS13D [PMID 12928150, 19248796, 32406909]; VPS29 [PMID 12928150, 19248796, 32406909]; VPS41 [PMID 12928150, 19248796, 32406909]; VPS53 [PMID 12928150, 19248796, 32406909]; VPS54 [PMID 12928150, 19248796, 32406909]; VPS8 [PMID 12928150, 19248796, 32406909]; VTA1 [PMID 12928150, 19248796, 32406909]; WAC [PMID 12928150, 19248796, 32406909]; WAPL [PMID 12928150, 19248796, 32406909]; WASHC3 [PMID 12928150, 19248796, 32406909]; WASHC4 [PMID 12928150, 19248796, 32406909]; WASHC5 [PMID 12928150, 19248796, 32406909]; WDFY1 [PMID 12928150, 19248796, 32406909]; WDFY3 [PMID 12928150, 19248796, 32406909]; WDHD1 [PMID 12928150, 19248796, 32406909].
PNP changes the state of WDR11 [PMID 12928150, 19248796, 32406909]; WDR44 [PMID 12928150, 19248796, 32406909]; WDR5 [PMID 12928150, 19248796, 32406909]; WDR54 [PMID 12928150, 19248796, 32406909]; WDR62 [PMID 12928150, 19248796, 32406909]; WDR70 [PMID 12928150, 19248796, 32406909]; WDR75 [PMID 12928150, 19248796, 32406909]; WDR89 [PMID 12928150, 19248796, 32406909]; WNK1 [PMID 12928150, 19248796, 32406909]; WRN [PMID 12928150, 19248796, 32406909]; WWC3 [PMID 12928150, 19248796, 32406909]; XBP1 [PMID 12928150, 19248796, 22215663, 32406909]; XDH [PMID 12928150, 19248796, 32406909]; XPO4 [PMID 12928150, 19248796, 32406909]; XPOT [PMID 12928150, 19248796, 32406909]; XPR1 [PMID 12928150, 19248796, 32406909]; XRCC6 [PMID 12928150, 19248796, 32406909]; XRN1 [PMID 12928150, 19248796, 32406909]; YAP1 [PMID 12928150, 19248796, 32406909]; YBX1 [PMID 12928150, 19248796, 32406909]; YDJC [PMID 12928150, 19248796, 32406909]; YEATS2 [PMID 12928150, 19248796, 32406909]; YEATS4 [PMID 12928150, 19248796, 32406909]; YJU2 [PMID 12928150, 19248796, 32406909]; YLPM1 [PMID 12928150, 19248796, 32406909].
PNP changes the state of YPEL2 [PMID 12928150, 19248796, 32406909]; YPEL5 [PMID 12928150, 19248796, 32406909]; YTHDC1 [PMID 12928150, 19248796, 32406909]; YWHAB [PMID 12928150, 19248796, 32406909]; YWHAE [PMID 12928150, 19248796, 32406909]; ZBTB38 [PMID 12928150, 19248796, 32406909]; ZBTB49 [PMID 12928150, 19248796, 32406909]; ZC3H11A [PMID 12928150, 19248796, 32406909]; ZC3H12C [PMID 12928150, 19248796, 32406909]; ZC3H7A [PMID 12928150, 19248796, 32406909]; ZCCHC10 [PMID 12928150, 19248796, 32406909]; ZCCHC14 [PMID 12928150, 19248796, 32406909]; ZCCHC17 [PMID 12928150, 19248796, 32406909]; ZCCHC2 [PMID 12928150, 19248796, 32406909]; ZCCHC24 [PMID 12928150, 19248796, 32406909]; ZCCHC7 [PMID 12928150, 19248796, 32406909]; ZCRB1 [PMID 12928150, 19248796, 32406909]; ZDHHC17 [PMID 12928150, 19248796, 32406909]; ZEB1 [PMID 12928150, 19248796, 32406909]; ZEB2 [PMID 12928150, 19248796, 32406909]; ZFAND1 [PMID 12928150, 19248796, 32406909]; ZFAND2A [PMID 12928150, 19248796, 32406909]; ZFAND6 [PMID 12928150, 19248796, 32406909]; ZFAT [PMID 12928150, 19248796, 32406909]; ZFP1 [PMID 12928150, 19248796, 32406909].
PNP changes the state of ZFP36 [PMID 12928150, 19248796, 32406909]; ZFP82 [PMID 12928150, 19248796, 32406909]; ZFPL1 [PMID 12928150, 19248796, 32406909]; ZFR [PMID 12928150, 19248796, 32406909]; ZFX [PMID 12928150, 19248796, 32406909]; ZFYVE16 [PMID 12928150, 19248796, 32406909]; ZFYVE26 [PMID 12928150, 19248796, 32406909]; ZFYVE9 [PMID 12928150, 19248796, 32406909]; ZKSCAN1 [PMID 12928150, 19248796, 32406909]; ZMIZ1 [PMID 12928150, 19248796, 32406909]; ZMYM1 [PMID 12928150, 19248796, 32406909]; ZMYM2 [PMID 12928150, 19248796, 32406909]; ZMYM4 [PMID 12928150, 19248796, 32406909]; ZMYND8 [PMID 12928150, 19248796, 32406909]; ZNF106 [PMID 12928150, 19248796, 32406909]; ZNF133 [PMID 12928150, 19248796, 32406909]; ZNF136 [PMID 12928150, 19248796, 32406909]; ZNF14 [PMID 12928150, 19248796, 32406909]; ZNF142 [PMID 12928150, 19248796, 32406909]; ZNF160 [PMID 12928150, 19248796, 32406909]; ZNF165 [PMID 12928150, 19248796, 32406909]; ZNF17 [PMID 12928150, 19248796, 32406909]; ZNF185 [PMID 12928150, 19248796, 32406909]; ZNF217 [PMID 12928150, 19248796, 32406909]; ZNF277 [PMID 12928150, 19248796, 32406909].
PNP changes the state of ZNF284 [PMID 12928150, 19248796, 32406909]; ZNF317 [PMID 12928150, 19248796, 32406909]; ZNF318 [PMID 12928150, 19248796, 32406909]; ZNF331 [PMID 12928150, 19248796, 32406909]; ZNF37A [PMID 12928150, 19248796, 32406909]; ZNF37BP [PMID 12928150, 19248796, 32406909]; ZNF385D [PMID 12928150, 19248796, 32406909]; ZNF407 [PMID 12928150, 19248796, 32406909]; ZNF415 [PMID 12928150, 19248796, 32406909]; ZNF426 [PMID 12928150, 19248796, 32406909]; ZNF430 [PMID 12928150, 19248796, 32406909]; ZNF432 [PMID 12928150, 19248796, 32406909]; ZNF443 [PMID 12928150, 19248796, 32406909]; ZNF45 [PMID 12928150, 19248796, 32406909]; ZNF462 [PMID 12928150, 19248796, 32406909]; ZNF468 [PMID 12928150, 19248796, 32406909]; ZNF490 [PMID 12928150, 19248796, 32406909]; ZNF507 [PMID 12928150, 19248796, 32406909]; ZNF525 [PMID 12928150, 19248796, 32406909]; ZNF543 [PMID 12928150, 19248796, 32406909]; ZNF558 [PMID 12928150, 19248796, 32406909]; ZNF567 [PMID 12928150, 19248796, 32406909]; ZNF593 [PMID 12928150, 19248796, 32406909]; ZNF598 [PMID 12928150, 19248796, 32406909]; ZNF605 [PMID 12928150, 19248796, 32406909].
PNP changes the state of ZNF610 [PMID 12928150, 19248796, 32406909]; ZNF611 [PMID 12928150, 19248796, 32406909]; ZNF614 [PMID 12928150, 19248796, 32406909]; ZNF615 [PMID 12928150, 19248796, 32406909]; ZNF616 [PMID 12928150, 19248796, 32406909]; ZNF638 [PMID 12928150, 19248796, 32406909]; ZNF669 [PMID 12928150, 19248796, 32406909]; ZNF684 [PMID 12928150, 19248796, 32406909]; ZNF699 [PMID 12928150, 19248796, 32406909]; ZNF704 [PMID 12928150, 19248796, 32406909]; ZNF711 [PMID 12928150, 19248796, 32406909]; ZNF721 [PMID 12928150, 19248796, 32406909]; ZNF75A [PMID 12928150, 19248796, 32406909]; ZNF799 [PMID 12928150, 19248796, 32406909]; ZNF800 [PMID 12928150, 19248796, 32406909]; ZNF845 [PMID 12928150, 19248796, 32406909]; ZNF846 [PMID 12928150, 19248796, 32406909]; ZNFX1 [PMID 12928150, 19248796, 32406909]; ZRANB1 [PMID 12928150, 19248796, 32406909]; ZRANB2 [PMID 12928150, 19248796, 32274925]; ZSWIM6 [PMID 12928150, 19248796, 32406909]; ZWINT [PMID 12928150, 19248796, 32406909]; ZXDC [PMID 12928150, 19248796, 32406909]; ZYG11B [PMID 12928150, 19248796, 32406909]; ZYX [PMID 12928150, 19248796, 32406909].
PNP changes the state of ZZEF1 [PMID 12928150, 19248796, 32406909]; ZZZ3 [PMID 12928150, 19248796, 32406909].
PNP controls consumption of Arsenic [PMID 18414634, 32452228]; arsenic acid [PMID 12928150, 15929903, 19248796].
PNP controls production of arsenite(3-) [PMID 12928150, 19248796].
PNP has its expression controlled by EGF [PMID 24758408]; FGF2 [PMID 37664457]; NOG [PMID 27188386].
PNP is affected by (-)-epigallocatechin 3-gallate [PMID 22079256]; 17beta-estradiol [PMID 14664709, 14699072, 19484750, 24758408, 31614463]; 2,2',4,4'-Tetrabromodiphenyl ether [PMID 31675489]; 2,4,6-tribromophenol [PMID 31675489]; 2-palmitoylglycerol [PMID 37199045]; Arsenic Trioxide [PMID 19128835, 25419056]; Bisphenol B [PMID 34186270]; Copper [PMID 24690739]; Delta(9)-tetrahydrocannabinol [PMID 18454173]; Enterolactone [PMID 19167446]; Resveratrol [PMID 19167446]; Vitamin E [PMID 19244175]; acrolein [PMID 32699268]; afimoxifene [PMID 21233418]; aflatoxin B1 [PMID 20106945, 22100608, 27153756]; all-trans-retinoic acid [PMID 16054129, 33167477]; alpha-pinene [PMID 32699268]; aristolochic acid A [PMID 33212167]; benzo[a]pyrene [PMID 26238291, 34015484]; benzoates [PMID 29472718]; bisphenol A [PMID 29275510, 30816183, 34186270, 34947998, 37567409]; butanal [PMID 26079696]; cisplatin [PMID 21151649, 27392435]; copper(II) sulfate [PMID 19549813]; coumestrol [PMID 19167446].
PNP is affected by crocidolite asbestos [PMID 25351596]; cyclosporin A [PMID 25562108]; dicrotophos [PMID 28302478]; disodium selenite [PMID 18175754]; disulfiram [PMID 24690739]; dorsomorphin [PMID 27188386]; doxorubicin [PMID 29803840]; estrogen [PMID 21233418]; ethylparaben [PMID 37690743]; iron dichloride [PMID 35984750]; ivermectin [PMID 32959892]; menadione [PMID 20044591]; methyl methanesulfonate [PMID 23649840]; methylisothiazolinone [PMID 31629900]; microcystin RR [PMID 19111056]; nickel atom [PMID 25583101]; ozone [PMID 32699268]; panobinostat [PMID 26272509, 27188386]; paracetamol [PMID 21420995]; perfluorononanoic acid [PMID 32588087]; perfluorooctanoic acid [PMID 18804290, 36326898]; potassium chromate [PMID 22079256]; quercetin [PMID 21632981]; silicon dioxide [PMID 25351596]; sodium arsenite [PMID 28595984, 34032870].
PNP is affected by sunitinib [PMID 31533062]; tamoxifen [PMID 14699072]; tert-butyl hydroperoxide [PMID 15336504]; trichostatin A [PMID 24935251]; urethane [PMID 28818685]; valproic acid [PMID 19101580, 23179753, 24383497, 24935251, 26272509, 27188386 and 1 more]; volatile organic compound [PMID 32699268]; vorinostat [PMID 27188386].